9beta-stemod-13(17)-en-19-al (cpd33492) in ModelSEED biochemistry

formula C20H30O, charge 0, mass 286.456; SMILES C=C1CC[C@@]23C[C@@H]1C[C@@H]2CC[C@H]1[C@@](C)(C=O)CCC[C@@]13C; InChIKey YQYYGHCVTSEEQC-YDRVBMSGSA-N

Synonyms: syn-stemod-13(17)-en-19-al; syn-stemoden-19-al

MetaCyc CPD-16680

Formed in:
- O2 + Reduced flavin + 9beta-stemod-13(17)-en-19-ol <=> 2 H2O + H+ + Flavin + 9beta-stemod-13(17)-en-19-al (rxn46519)
Consumed in:
- O2 + Reduced flavin + 9beta-stemod-13(17)-en-19-al <=> H2O + 2 H+ + Flavin + syn-Stemoden-19-oate (rxn42908)